# O1a-O2a:*-C1y:C1y-C1y; O1a-O2a:*-C1y:C1z-C1z
KEGG reaction class RC01669 (atom-type changes at the reaction centre, the different atoms and the matched atoms)

[Substrate-product pairs]
Urdamycinone F / Urdamycin F

[Reactions]
Urdamycinone F + 2 dTDP-beta-L-rhodinose + dTDP-D-olivose <=> Urdamycin F + 3 dTDP (R06664)

[Pathways]
Biosynthesis of type II polyketide products (rn01057)
Biosynthesis of secondary metabolites (rn01110)

[Orthologs]
glycosyltransferase (K15937)
glycosyltransferase (K15938)
glycosyltransferase [EC:2.4.1.-] (K15939)
